Automatic matches of the figure's words to Homo sapiens gene names (unchecked): FAS, FADD, STAT1

Caption: Signaling mechanisms of oligodendrocyte injury. (A) IFN-γ’s STAT1/IRF-1 signaling; (B) T cell-mediated cytotoxicity and IRF-1/Caspase 1 signaling. IFN-γ’s STAT1/IRF-1 signaling pathway upregulates the expression of a number of immune and cell-death related genes, which in turn mediate cytotoxic cell death of oligodendrocytes. Experimental (transgenic) suppression of this particular signaling pathway (STAT1, IRF-1), its downstream gene targets (TNF-αR, Fas) and adoptive/associated functional molecules (FADD, caspases) specifically in oligodendrocytes results in protection against EAE. Involvement of Caspase 1 suggests possible occurrence of pyroptosis.
Paper: Molecular Mechanisms of Oligodendrocyte Injury in Multiple Sclerosis and Experimental Autoimmune Encephalomyelitis. Jilpa Patel, et al. Int J Mol Sci. 2012;13(8):10647-10659. PMC3431883, F3
Pathway figure: Signaling mechanisms of oligodendrocyte injury
